Drug: Ornidazole (USAN/INN)
KEGG drug D05274

## Properties
  Formula: C7H10ClN3O3
  Exact mass: 219.0411
  Mol weight: 219.62

## Efficacy
  Antibacterial, Antiprotozoal

## Class
  Antiparasitic
  DG01884  Imidazole antiprotozoal

## Classification
  Anatomical Therapeutic Chemical (ATC) classification > G GENITO URINARY SYSTEM AND SEX HORMONES > G01 GYNECOLOGICAL ANTIINFECTIVES AND ANTISEPTICS > G01A ANTIINFECTIVES AND ANTISEPTICS, EXCL. COMBINATIONS WITH CORTICOSTEROIDS > G01AF Imidazole derivatives > G01AF06 Ornidazole
  Anatomical Therapeutic Chemical (ATC) classification > J ANTIINFECTIVES FOR SYSTEMIC USE > J01 ANTIBACTERIALS FOR SYSTEMIC USE > J01X OTHER ANTIBACTERIALS > J01XD Imidazole derivatives > J01XD03 Ornidazole
  Anatomical Therapeutic Chemical (ATC) classification > P ANTIPARASITIC PRODUCTS, INSECTICIDES AND REPELLENTS > P01 ANTIPROTOZOALS > P01A AGENTS AGAINST AMOEBIASIS AND OTHER PROTOZOAL DISEASES > P01AB Nitroimidazole derivatives > P01AB03 Ornidazole
  Drug groups > Antiparasitic > DG01884  Imidazole antiprotozoal
  Antimicrobials > Antibacterials > Bactericidal action > Imidazole
  Antimicrobials > Antiparasitics > Agents against Amebiasis and other antiprotozoals > Nitroimidazole derivatives

## Comment
  Nitroimidazole derivative
  ATC code: G01AF06 J01XD03 P01AB03

## Cross-references
  CAS: 16773-42-5
  PubChem: 47206983
  ChEBI: 75176
  LigandBox: D05274
  J-GLOBAL: J2.746D
